A mathematical model (Rhodococcus ruber)

332. R16_0,3: ptc_0,3 => (nothing)
   rate = cell_0_3 * T0_H_ptc * ptc_0_3
333. R17_1_0,3: (nothing) => PTC1_0,3
   modifier: ptc_0,3 (raises the rate)
   rate = cell_0_3 * translation(T0_6H_PTC, ptc_0_3)
334. R17_2_0,3: (nothing) => PTC2_0,3
   modifier: ptc_0,3 (raises the rate)
   rate = cell_0_3 * translation(T0_6H_PTC, ptc_0_3)
335. R17_3_0,3: (nothing) => PTC3_0,3
   modifier: ptc_0,3 (raises the rate)
   rate = cell_0_3 * translation(T0_6H_PTC, ptc_0_3)
336. R17_4_0,3: (nothing) => PTC4_0,3
   modifier: ptc_0,3 (raises the rate)
   rate = cell_0_3 * translation(T0_6H_PTC, ptc_0_3)
337. R17_5_0,3: (nothing) => PTC5_0,3
   modifier: ptc_0,3 (raises the rate)
   rate = cell_0_3 * translation(T0_6H_PTC, ptc_0_3)
338. R17_6_0,3: (nothing) => PTC6_0,3
   modifier: ptc_0,3 (raises the rate)
   rate = cell_0_3 * translation(T0_6H_PTC, ptc_0_3)
339. R18_1_0,3: PTC1_0,3 => (nothing)
   rate = cell_0_3 * T0_H_PTC * PTC1_0_3
340. R18_2_0,3: PTC2_0,3 => (nothing)
   rate = cell_0_3 * T0_H_PTC * PTC2_0_3
341. R18_3_0,3: PTC3_0,3 => (nothing)
   rate = cell_0_3 * T0_H_PTC * PTC3_0_3
342. R18_4_0,3: PTC4_0,3 => (nothing)
   rate = cell_0_3 * T0_H_PTC * PTC4_0_3
343. R18_5_0,3: PTC5_0,3 => (nothing)
   rate = cell_0_3 * T0_H_PTC * PTC5_0_3
344. R18_6_0,3: PTC6_0,3 => (nothing)
   rate = cell_0_3 * T0_H_PTC * PTC6_0_3
345. R19_0,3: (nothing) => wg_0,3
   modifiers: CI_0,3, CN_0,3, IWG_0,3 (raises the rate)
   rate = cell_0_3 * transcription_inducer_repressor_pair___inducer(T0_H_wg, alpha_CIwg, CI_0_3, CN_0_3, nu_CNwg, kappa_CNwg, nu_CIwg, kappa_CIwg, alpha_WGwg, IWG_0_3, nu_WGwg, kappa_WGwg)
346. R20_0,3: wg_0,3 => (nothing)
   rate = cell_0_3 * T0_H_wg * wg_0_3
347. R21_0,3: (nothing) => IWG_0,3
   modifier: wg_0,3 (raises the rate)
   rate = cell_0_3 * translation(T0_H_IWG, wg_0_3)
348. R22_0,3: IWG_0,3 => (nothing)
   rate = cell_0_3 * T0_H_IWG * IWG_0_3
349. R23_1_0,3: IWG_0,3 => EWG1_0,3
   rate = cell_0_3 * T0_r_ExoWG_6 * IWG_0_3
350. R23_2_0,3: IWG_0,3 => EWG2_0,3
   rate = cell_0_3 * T0_r_ExoWG_6 * IWG_0_3
351. R23_3_0,3: IWG_0,3 => EWG3_0,3
   rate = cell_0_3 * T0_r_ExoWG_6 * IWG_0_3
352. R23_4_0,3: IWG_0,3 => EWG4_0,3
   rate = cell_0_3 * T0_r_ExoWG_6 * IWG_0_3
353. R23_5_0,3: IWG_0,3 => EWG5_0,3
   rate = cell_0_3 * T0_r_ExoWG_6 * IWG_0_3
354. R23_6_0,3: IWG_0,3 => EWG6_0,3
   rate = cell_0_3 * T0_r_ExoWG_6 * IWG_0_3
355. R24_1_0,3: EWG1_0,3 => IWG_0,3
   rate = cell_0_3 * T0_r_EndoWG * EWG1_0_3
356. R24_2_0,3: EWG2_0,3 => IWG_0,3
   rate = cell_0_3 * T0_r_EndoWG * EWG2_0_3
357. R24_3_0,3: EWG3_0,3 => IWG_0,3
   rate = cell_0_3 * T0_r_EndoWG * EWG3_0_3
358. R24_4_0,3: EWG4_0,3 => IWG_0,3
   rate = cell_0_3 * T0_r_EndoWG * EWG4_0_3
359. R24_5_0,3: EWG5_0,3 => IWG_0,3
   rate = cell_0_3 * T0_r_EndoWG * EWG5_0_3
360. R24_6_0,3: EWG6_0,3 => IWG_0,3
   rate = cell_0_3 * T0_r_EndoWG * EWG6_0_3
361. R25_1_0,3: EWG1_0,3 => (nothing)
   rate = cell_0_3 * T0_H_EWG * EWG1_0_3
362. R25_2_0,3: EWG2_0,3 => (nothing)
   rate = cell_0_3 * T0_H_EWG * EWG2_0_3
363. R25_3_0,3: EWG3_0,3 => (nothing)
   rate = cell_0_3 * T0_H_EWG * EWG3_0_3
364. R25_4_0,3: EWG4_0,3 => (nothing)
   rate = cell_0_3 * T0_H_EWG * EWG4_0_3
365. R25_5_0,3: EWG5_0,3 => (nothing)
   rate = cell_0_3 * T0_H_EWG * EWG5_0_3
366. R25_6_0,3: EWG6_0,3 => (nothing)
   rate = cell_0_3 * T0_H_EWG * EWG6_0_3
367. R26_16_0,3: EWG1_0,3 => EWG6_0,3
   rate = cell_0_3 * T0_r_LMxferWG * EWG1_0_3
368. R26_61_0,3: EWG6_0,3 => EWG1_0,3
   rate = cell_0_3 * T0_r_LMxferWG * EWG6_0_3
369. R26_12_0,3: EWG1_0,3 => EWG2_0,3
   rate = cell_0_3 * T0_r_LMxferWG * EWG1_0_3
370. R26_21_0,3: EWG2_0,3 => EWG1_0,3
   rate = cell_0_3 * T0_r_LMxferWG * EWG2_0_3
371. R26_23_0,3: EWG2_0,3 => EWG3_0,3
   rate = cell_0_3 * T0_r_LMxferWG * EWG2_0_3
372. R26_32_0,3: EWG3_0,3 => EWG2_0,3
   rate = cell_0_3 * T0_r_LMxferWG * EWG3_0_3
373. R26_34_0,3: EWG3_0,3 => EWG4_0,3
   rate = cell_0_3 * T0_r_LMxferWG * EWG3_0_3
374. R26_43_0,3: EWG4_0,3 => EWG3_0,3
   rate = cell_0_3 * T0_r_LMxferWG * EWG4_0_3
375. R26_45_0,3: EWG4_0,3 => EWG5_0,3
   rate = cell_0_3 * T0_r_LMxferWG * EWG4_0_3
376. R26_54_0,3: EWG5_0,3 => EWG4_0,3
   rate = cell_0_3 * T0_r_LMxferWG * EWG5_0_3
377. R26_56_0,3: EWG5_0,3 => EWG6_0,3
   rate = cell_0_3 * T0_r_LMxferWG * EWG5_0_3
378. R26_65_0,3: EWG6_0,3 => EWG5_0,3
   rate = cell_0_3 * T0_r_LMxferWG * EWG6_0_3
379. R27_16_0,3: PTC1_0,3 => PTC6_0,3
   rate = cell_0_3 * T0_r_LMxferWG * PTC1_0_3
380. R27_61_0,3: PTC6_0,3 => PTC1_0,3
   rate = cell_0_3 * T0_r_LMxferWG * PTC6_0_3
381. R27_12_0,3: PTC1_0,3 => PTC2_0,3
   rate = cell_0_3 * T0_r_LMxferWG * PTC1_0_3
382. R27_21_0,3: PTC2_0,3 => PTC1_0,3
   rate = cell_0_3 * T0_r_LMxferWG * PTC2_0_3
383. R27_23_0,3: PTC2_0,3 => PTC3_0,3
   rate = cell_0_3 * T0_r_LMxferWG * PTC2_0_3
384. R27_32_0,3: PTC3_0,3 => PTC2_0,3
   rate = cell_0_3 * T0_r_LMxferWG * PTC3_0_3
385. R27_34_0,3: PTC3_0,3 => PTC4_0,3
   rate = cell_0_3 * T0_r_LMxferWG * PTC3_0_3
386. R27_43_0,3: PTC4_0,3 => PTC3_0,3
   rate = cell_0_3 * T0_r_LMxferWG * PTC4_0_3
387. R27_45_0,3: PTC4_0,3 => PTC5_0,3
   rate = cell_0_3 * T0_r_LMxferWG * PTC4_0_3
388. R27_54_0,3: PTC5_0,3 => PTC4_0,3
   rate = cell_0_3 * T0_r_LMxferWG * PTC5_0_3
389. R27_56_0,3: PTC5_0,3 => PTC6_0,3
   rate = cell_0_3 * T0_r_LMxferWG * PTC5_0_3
390. R27_65_0,3: PTC6_0,3 => PTC5_0,3
   rate = cell_0_3 * T0_r_LMxferWG * PTC6_0_3
391. R28_16_0,3: HH1_0,3 => HH6_0,3
   rate = cell_0_3 * T0_r_LMxferHH * HH1_0_3
392. R28_61_0,3: HH6_0,3 => HH1_0,3
   rate = cell_0_3 * T0_r_LMxferHH * HH6_0_3
393. R28_12_0,3: HH1_0,3 => HH2_0,3
   rate = cell_0_3 * T0_r_LMxferHH * HH1_0_3
394. R28_21_0,3: HH2_0,3 => HH1_0,3
   rate = cell_0_3 * T0_r_LMxferHH * HH2_0_3
395. R28_23_0,3: HH2_0,3 => HH3_0,3
   rate = cell_0_3 * T0_r_LMxferHH * HH2_0_3
396. R28_32_0,3: HH3_0,3 => HH2_0,3
   rate = cell_0_3 * T0_r_LMxferHH * HH3_0_3
397. R28_34_0,3: HH3_0,3 => HH4_0,3
   rate = cell_0_3 * T0_r_LMxferHH * HH3_0_3
398. R28_43_0,3: HH4_0,3 => HH3_0,3
   rate = cell_0_3 * T0_r_LMxferHH * HH4_0_3
399. R28_45_0,3: HH4_0,3 => HH5_0,3
   rate = cell_0_3 * T0_r_LMxferHH * HH4_0_3
400. R28_54_0,3: HH5_0,3 => HH4_0,3
   rate = cell_0_3 * T0_r_LMxferHH * HH5_0_3
401. R28_56_0,3: HH5_0,3 => HH6_0,3
   rate = cell_0_3 * T0_r_LMxferHH * HH5_0_3
402. R28_65_0,3: HH6_0,3 => HH5_0,3
   rate = cell_0_3 * T0_r_LMxferHH * HH6_0_3
403. R29_1_0,3: PH1_0,3 => (nothing)
   rate = cell_0_3 * T0_H_PH * PH1_0_3
404. R29_2_0,3: PH2_0,3 => (nothing)
   rate = cell_0_3 * T0_H_PH * PH2_0_3
405. R29_3_0,3: PH3_0,3 => (nothing)
   rate = cell_0_3 * T0_H_PH * PH3_0_3
406. R29_4_0,3: PH4_0,3 => (nothing)
   rate = cell_0_3 * T0_H_PH * PH4_0_3
407. R29_5_0,3: PH5_0,3 => (nothing)
   rate = cell_0_3 * T0_H_PH * PH5_0_3
408. R29_6_0,3: PH6_0,3 => (nothing)
   rate = cell_0_3 * T0_H_PH * PH6_0_3
409. R30a_1_0,0: PTC1_0,0 => PH1_0,0
   modifier: HH4_0,0 (raises the rate)
   rate = cell_0_0 * Pseudo_bi_molecular_reaction_with_transport(T0_kappa_PTCHH_HH_0, cell_0_0, PTC1_0_0, cell_0_0, HH4_0_0)
410. R30b_1_0,0: HH4_0,0 => (nothing)
   modifier: PTC1_0,0 (raises the rate)
   rate = cell_0_0 * Pseudo_bi_molecular_reaction_with_transport(T0_kappa_PTCHH_PTC_0, cell_0_0, HH4_0_0, cell_0_0, PTC1_0_0)
411. R31_1_0,0: EWG1_0,0 => EWG4_0,0
   rate = cell_0_0 * Uni_molecular_transport(cell_0_0, T0_r_MxferWG, EWG1_0_0)
412. R30a_2_0,0: PTC2_0,0 => PH2_0,0
   modifier: HH5_0,3 (raises the rate)
   rate = Pseudo_bi_molecular_reaction_with_transport(T0_kappa_PTCHH_HH_0, cell_0_0, PTC2_0_0, cell_0_3, HH5_0_3)
413. R30b_2_0,0: HH5_0,3 => (nothing)
   modifier: PTC2_0,0 (raises the rate)
   rate = Pseudo_bi_molecular_reaction_with_transport(T0_kappa_PTCHH_PTC_0, cell_0_3, HH5_0_3, cell_0_0, PTC2_0_0)
414. R31_2_0,0: EWG2_0,0 => EWG5_0,3
   rate = Uni_molecular_transport(cell_0_0, T0_r_MxferWG, EWG2_0_0)
415. R30a_3_0,0: PTC3_0,0 => PH3_0,0
   modifier: HH6_0,3 (raises the rate)
   rate = Pseudo_bi_molecular_reaction_with_transport(T0_kappa_PTCHH_HH_0, cell_0_0, PTC3_0_0, cell_0_3, HH6_0_3)
416. R30b_3_0,0: HH6_0,3 => (nothing)
   modifier: PTC3_0,0 (raises the rate)
   rate = Pseudo_bi_molecular_reaction_with_transport(T0_kappa_PTCHH_PTC_0, cell_0_3, HH6_0_3, cell_0_0, PTC3_0_0)
417. R31_3_0,0: EWG3_0,0 => EWG6_0,3
   rate = Uni_molecular_transport(cell_0_0, T0_r_MxferWG, EWG3_0_0)
418. R30a_4_0,0: PTC4_0,0 => PH4_0,0
   modifier: HH1_0,0 (raises the rate)
   rate = cell_0_0 * Pseudo_bi_molecular_reaction_with_transport(T0_kappa_PTCHH_HH_0, cell_0_0, PTC4_0_0, cell_0_0, HH1_0_0)
419. R30b_4_0,0: HH1_0,0 => (nothing)
   modifier: PTC4_0,0 (raises the rate)
   rate = cell_0_0 * Pseudo_bi_molecular_reaction_with_transport(T0_kappa_PTCHH_PTC_0, cell_0_0, HH1_0_0, cell_0_0, PTC4_0_0)
420. R31_4_0,0: EWG4_0,0 => EWG1_0,0
   rate = cell_0_0 * Uni_molecular_transport(cell_0_0, T0_r_MxferWG, EWG4_0_0)
421. R30a_5_0,0: PTC5_0,0 => PH5_0,0
   modifier: HH2_0,1 (raises the rate)
   rate = Pseudo_bi_molecular_reaction_with_transport(T0_kappa_PTCHH_HH_0, cell_0_0, PTC5_0_0, cell_0_1, HH2_0_1)
422. R30b_5_0,0: HH2_0,1 => (nothing)
   modifier: PTC5_0,0 (raises the rate)
   rate = Pseudo_bi_molecular_reaction_with_transport(T0_kappa_PTCHH_PTC_0, cell_0_1, HH2_0_1, cell_0_0, PTC5_0_0)
423. R31_5_0,0: EWG5_0,0 => EWG2_0,1
   rate = Uni_molecular_transport(cell_0_0, T0_r_MxferWG, EWG5_0_0)
424. R30a_6_0,0: PTC6_0,0 => PH6_0,0
   modifier: HH3_0,1 (raises the rate)
   rate = Pseudo_bi_molecular_reaction_with_transport(T0_kappa_PTCHH_HH_0, cell_0_0, PTC6_0_0, cell_0_1, HH3_0_1)
425. R30b_6_0,0: HH3_0,1 => (nothing)
   modifier: PTC6_0,0 (raises the rate)
   rate = Pseudo_bi_molecular_reaction_with_transport(T0_kappa_PTCHH_PTC_0, cell_0_1, HH3_0_1, cell_0_0, PTC6_0_0)
426. R31_6_0,0: EWG6_0,0 => EWG3_0,1
   rate = Uni_molecular_transport(cell_0_0, T0_r_MxferWG, EWG6_0_0)
427. R30a_1_0,1: PTC1_0,1 => PH1_0,1
   modifier: HH4_0,1 (raises the rate)
   rate = cell_0_1 * Pseudo_bi_molecular_reaction_with_transport(T0_kappa_PTCHH_HH_0, cell_0_1, PTC1_0_1, cell_0_1, HH4_0_1)
428. R30b_1_0,1: HH4_0,1 => (nothing)
   modifier: PTC1_0,1 (raises the rate)
   rate = cell_0_1 * Pseudo_bi_molecular_reaction_with_transport(T0_kappa_PTCHH_PTC_0, cell_0_1, HH4_0_1, cell_0_1, PTC1_0_1)
429. R31_1_0,1: EWG1_0,1 => EWG4_0,1
   rate = cell_0_1 * Uni_molecular_transport(cell_0_1, T0_r_MxferWG, EWG1_0_1)
430. R30a_2_0,1: PTC2_0,1 => PH2_0,1
   modifier: HH5_0,0 (raises the rate)
   rate = Pseudo_bi_molecular_reaction_with_transport(T0_kappa_PTCHH_HH_0, cell_0_1, PTC2_0_1, cell_0_0, HH5_0_0)
431. R30b_2_0,1: HH5_0,0 => (nothing)
   modifier: PTC2_0,1 (raises the rate)
   rate = Pseudo_bi_molecular_reaction_with_transport(T0_kappa_PTCHH_PTC_0, cell_0_0, HH5_0_0, cell_0_1, PTC2_0_1)
432. R31_2_0,1: EWG2_0,1 => EWG5_0,0
   rate = Uni_molecular_transport(cell_0_1, T0_r_MxferWG, EWG2_0_1)
433. R30a_3_0,1: PTC3_0,1 => PH3_0,1
   modifier: HH6_0,0 (raises the rate)
   rate = Pseudo_bi_molecular_reaction_with_transport(T0_kappa_PTCHH_HH_0, cell_0_1, PTC3_0_1, cell_0_0, HH6_0_0)
434. R30b_3_0,1: HH6_0,0 => (nothing)
   modifier: PTC3_0,1 (raises the rate)
   rate = Pseudo_bi_molecular_reaction_with_transport(T0_kappa_PTCHH_PTC_0, cell_0_0, HH6_0_0, cell_0_1, PTC3_0_1)
435. R31_3_0,1: EWG3_0,1 => EWG6_0,0
   rate = Uni_molecular_transport(cell_0_1, T0_r_MxferWG, EWG3_0_1)
436. R30a_4_0,1: PTC4_0,1 => PH4_0,1
   modifier: HH1_0,1 (raises the rate)
   rate = cell_0_1 * Pseudo_bi_molecular_reaction_with_transport(T0_kappa_PTCHH_HH_0, cell_0_1, PTC4_0_1, cell_0_1, HH1_0_1)
437. R30b_4_0,1: HH1_0,1 => (nothing)
   modifier: PTC4_0,1 (raises the rate)
   rate = cell_0_1 * Pseudo_bi_molecular_reaction_with_transport(T0_kappa_PTCHH_PTC_0, cell_0_1, HH1_0_1, cell_0_1, PTC4_0_1)
438. R31_4_0,1: EWG4_0,1 => EWG1_0,1
   rate = cell_0_1 * Uni_molecular_transport(cell_0_1, T0_r_MxferWG, EWG4_0_1)
439. R30a_5_0,1: PTC5_0,1 => PH5_0,1
   modifier: HH2_0,2 (raises the rate)
   rate = Pseudo_bi_molecular_reaction_with_transport(T0_kappa_PTCHH_HH_0, cell_0_1, PTC5_0_1, cell_0_2, HH2_0_2)
440. R30b_5_0,1: HH2_0,2 => (nothing)
   modifier: PTC5_0,1 (raises the rate)
   rate = Pseudo_bi_molecular_reaction_with_transport(T0_kappa_PTCHH_PTC_0, cell_0_2, HH2_0_2, cell_0_1, PTC5_0_1)
441. R31_5_0,1: EWG5_0,1 => EWG2_0,2
   rate = Uni_molecular_transport(cell_0_1, T0_r_MxferWG, EWG5_0_1)
442. R30a_6_0,1: PTC6_0,1 => PH6_0,1
   modifier: HH3_0,2 (raises the rate)
   rate = Pseudo_bi_molecular_reaction_with_transport(T0_kappa_PTCHH_HH_0, cell_0_1, PTC6_0_1, cell_0_2, HH3_0_2)
443. R30b_6_0,1: HH3_0,2 => (nothing)
   modifier: PTC6_0,1 (raises the rate)
   rate = Pseudo_bi_molecular_reaction_with_transport(T0_kappa_PTCHH_PTC_0, cell_0_2, HH3_0_2, cell_0_1, PTC6_0_1)
444. R31_6_0,1: EWG6_0,1 => EWG3_0,2
   rate = Uni_molecular_transport(cell_0_1, T0_r_MxferWG, EWG6_0_1)
445. R30a_1_0,2: PTC1_0,2 => PH1_0,2
   modifier: HH4_0,2 (raises the rate)
   rate = cell_0_2 * Pseudo_bi_molecular_reaction_with_transport(T0_kappa_PTCHH_HH_0, cell_0_2, PTC1_0_2, cell_0_2, HH4_0_2)
446. R30b_1_0,2: HH4_0,2 => (nothing)
   modifier: PTC1_0,2 (raises the rate)
   rate = cell_0_2 * Pseudo_bi_molecular_reaction_with_transport(T0_kappa_PTCHH_PTC_0, cell_0_2, HH4_0_2, cell_0_2, PTC1_0_2)
447. R31_1_0,2: EWG1_0,2 => EWG4_0,2
   rate = cell_0_2 * Uni_molecular_transport(cell_0_2, T0_r_MxferWG, EWG1_0_2)
448. R30a_2_0,2: PTC2_0,2 => PH2_0,2
   modifier: HH5_0,1 (raises the rate)
   rate = Pseudo_bi_molecular_reaction_with_transport(T0_kappa_PTCHH_HH_0, cell_0_2, PTC2_0_2, cell_0_1, HH5_0_1)
449. R30b_2_0,2: HH5_0,1 => (nothing)
   modifier: PTC2_0,2 (raises the rate)
   rate = Pseudo_bi_molecular_reaction_with_transport(T0_kappa_PTCHH_PTC_0, cell_0_1, HH5_0_1, cell_0_2, PTC2_0_2)
450. R31_2_0,2: EWG2_0,2 => EWG5_0,1
   rate = Uni_molecular_transport(cell_0_2, T0_r_MxferWG, EWG2_0_2)
451. R30a_3_0,2: PTC3_0,2 => PH3_0,2
   modifier: HH6_0,1 (raises the rate)
   rate = Pseudo_bi_molecular_reaction_with_transport(T0_kappa_PTCHH_HH_0, cell_0_2, PTC3_0_2, cell_0_1, HH6_0_1)
452. R30b_3_0,2: HH6_0,1 => (nothing)
   modifier: PTC3_0,2 (raises the rate)
   rate = Pseudo_bi_molecular_reaction_with_transport(T0_kappa_PTCHH_PTC_0, cell_0_1, HH6_0_1, cell_0_2, PTC3_0_2)
453. R31_3_0,2: EWG3_0,2 => EWG6_0,1
   rate = Uni_molecular_transport(cell_0_2, T0_r_MxferWG, EWG3_0_2)
454. R30a_4_0,2: PTC4_0,2 => PH4_0,2
   modifier: HH1_0,2 (raises the rate)
   rate = cell_0_2 * Pseudo_bi_molecular_reaction_with_transport(T0_kappa_PTCHH_HH_0, cell_0_2, PTC4_0_2, cell_0_2, HH1_0_2)
455. R30b_4_0,2: HH1_0,2 => (nothing)
   modifier: PTC4_0,2 (raises the rate)
   rate = cell_0_2 * Pseudo_bi_molecular_reaction_with_transport(T0_kappa_PTCHH_PTC_0, cell_0_2, HH1_0_2, cell_0_2, PTC4_0_2)
456. R31_4_0,2: EWG4_0,2 => EWG1_0,2
   rate = cell_0_2 * Uni_molecular_transport(cell_0_2, T0_r_MxferWG, EWG4_0_2)
457. R30a_5_0,2: PTC5_0,2 => PH5_0,2
   modifier: HH2_0,3 (raises the rate)
   rate = Pseudo_bi_molecular_reaction_with_transport(T0_kappa_PTCHH_HH_0, cell_0_2, PTC5_0_2, cell_0_3, HH2_0_3)
458. R30b_5_0,2: HH2_0,3 => (nothing)
   modifier: PTC5_0,2 (raises the rate)
   rate = Pseudo_bi_molecular_reaction_with_transport(T0_kappa_PTCHH_PTC_0, cell_0_3, HH2_0_3, cell_0_2, PTC5_0_2)
459. R31_5_0,2: EWG5_0,2 => EWG2_0,3
   rate = Uni_molecular_transport(cell_0_2, T0_r_MxferWG, EWG5_0_2)
460. R30a_6_0,2: PTC6_0,2 => PH6_0,2
   modifier: HH3_0,3 (raises the rate)
   rate = Pseudo_bi_molecular_reaction_with_transport(T0_kappa_PTCHH_HH_0, cell_0_2, PTC6_0_2, cell_0_3, HH3_0_3)
461. R30b_6_0,2: HH3_0,3 => (nothing)
   modifier: PTC6_0,2 (raises the rate)
   rate = Pseudo_bi_molecular_reaction_with_transport(T0_kappa_PTCHH_PTC_0, cell_0_3, HH3_0_3, cell_0_2, PTC6_0_2)
462. R31_6_0,2: EWG6_0,2 => EWG3_0,3
   rate = Uni_molecular_transport(cell_0_2, T0_r_MxferWG, EWG6_0_2)
463. R30a_1_0,3: PTC1_0,3 => PH1_0,3
   modifier: HH4_0,3 (raises the rate)
   rate = cell_0_3 * Pseudo_bi_molecular_reaction_with_transport(T0_kappa_PTCHH_HH_0, cell_0_3, PTC1_0_3, cell_0_3, HH4_0_3)
464. R30b_1_0,3: HH4_0,3 => (nothing)
   modifier: PTC1_0,3 (raises the rate)
   rate = cell_0_3 * Pseudo_bi_molecular_reaction_with_transport(T0_kappa_PTCHH_PTC_0, cell_0_3, HH4_0_3, cell_0_3, PTC1_0_3)
465. R31_1_0,3: EWG1_0,3 => EWG4_0,3
   rate = cell_0_3 * Uni_molecular_transport(cell_0_3, T0_r_MxferWG, EWG1_0_3)
466. R30a_2_0,3: PTC2_0,3 => PH2_0,3
   modifier: HH5_0,2 (raises the rate)
   rate = Pseudo_bi_molecular_reaction_with_transport(T0_kappa_PTCHH_HH_0, cell_0_3, PTC2_0_3, cell_0_2, HH5_0_2)
467. R30b_2_0,3: HH5_0,2 => (nothing)
   modifier: PTC2_0,3 (raises the rate)
   rate = Pseudo_bi_molecular_reaction_with_transport(T0_kappa_PTCHH_PTC_0, cell_0_2, HH5_0_2, cell_0_3, PTC2_0_3)
468. R31_2_0,3: EWG2_0,3 => EWG5_0,2
   rate = Uni_molecular_transport(cell_0_3, T0_r_MxferWG, EWG2_0_3)
469. R30a_3_0,3: PTC3_0,3 => PH3_0,3
   modifier: HH6_0,2 (raises the rate)
   rate = Pseudo_bi_molecular_reaction_with_transport(T0_kappa_PTCHH_HH_0, cell_0_3, PTC3_0_3, cell_0_2, HH6_0_2)
470. R30b_3_0,3: HH6_0,2 => (nothing)
   modifier: PTC3_0,3 (raises the rate)
   rate = Pseudo_bi_molecular_reaction_with_transport(T0_kappa_PTCHH_PTC_0, cell_0_2, HH6_0_2, cell_0_3, PTC3_0_3)
471. R31_3_0,3: EWG3_0,3 => EWG6_0,2
   rate = Uni_molecular_transport(cell_0_3, T0_r_MxferWG, EWG3_0_3)
472. R30a_4_0,3: PTC4_0,3 => PH4_0,3
   modifier: HH1_0,3 (raises the rate)
   rate = cell_0_3 * Pseudo_bi_molecular_reaction_with_transport(T0_kappa_PTCHH_HH_0, cell_0_3, PTC4_0_3, cell_0_3, HH1_0_3)
473. R30b_4_0,3: HH1_0,3 => (nothing)
   modifier: PTC4_0,3 (raises the rate)
   rate = cell_0_3 * Pseudo_bi_molecular_reaction_with_transport(T0_kappa_PTCHH_PTC_0, cell_0_3, HH1_0_3, cell_0_3, PTC4_0_3)
474. R31_4_0,3: EWG4_0,3 => EWG1_0,3
   rate = cell_0_3 * Uni_molecular_transport(cell_0_3, T0_r_MxferWG, EWG4_0_3)
475. R30a_5_0,3: PTC5_0,3 => PH5_0,3
   modifier: HH2_0,0 (raises the rate)
   rate = Pseudo_bi_molecular_reaction_with_transport(T0_kappa_PTCHH_HH_0, cell_0_3, PTC5_0_3, cell_0_0, HH2_0_0)
476. R30b_5_0,3: HH2_0,0 => (nothing)
   modifier: PTC5_0,3 (raises the rate)
   rate = Pseudo_bi_molecular_reaction_with_transport(T0_kappa_PTCHH_PTC_0, cell_0_0, HH2_0_0, cell_0_3, PTC5_0_3)
477. R31_5_0,3: EWG5_0,3 => EWG2_0,0
   rate = Uni_molecular_transport(cell_0_3, T0_r_MxferWG, EWG5_0_3)
478. R30a_6_0,3: PTC6_0,3 => PH6_0,3
   modifier: HH3_0,0 (raises the rate)
   rate = Pseudo_bi_molecular_reaction_with_transport(T0_kappa_PTCHH_HH_0, cell_0_3, PTC6_0_3, cell_0_0, HH3_0_0)
479. R30b_6_0,3: HH3_0,0 => (nothing)
   modifier: PTC6_0,3 (raises the rate)
   rate = Pseudo_bi_molecular_reaction_with_transport(T0_kappa_PTCHH_PTC_0, cell_0_0, HH3_0_0, cell_0_3, PTC6_0_3)
480. R31_6_0,3: EWG6_0,3 => EWG3_0,0
   rate = Uni_molecular_transport(cell_0_3, T0_r_MxferWG, EWG6_0_3)

Rules and equations
- T0_6H_HH = T0 / (6 * H_HH)
- T0_6H_PTC = T0 / (6 * H_PTC)
- T0_r_ExoWG_6 = T0 * r_ExoWG / 6
- T0_H_HH = T0 / H_HH
- T0_r_LMxferHH = T0 * r_LMxferHH
- T0_kappa_PTCHH_HH_0 = T0 * kappa_PTCHH * HH_0
- T0_kappa_PTCHH_PTC_0 = T0 * kappa_PTCHH * PTC_0
- PTC_T_0_0 = PTC1_0_0 + PTC2_0_0 + PTC3_0_0 + PTC4_0_0 + PTC5_0_0 + PTC6_0_0
- EWG_T_0_0 = EWG4_0_0 + EWG5_0_3 + EWG6_0_3 + EWG1_0_0 + EWG2_0_1 + EWG3_0_1
- PTC_T_0_2 = PTC1_0_2 + PTC2_0_2 + PTC3_0_2 + PTC4_0_2 + PTC5_0_2 + PTC6_0_2
- EWG_T_0_2 = EWG4_0_2 + EWG5_0_1 + EWG6_0_1 + EWG1_0_2 + EWG2_0_3 + EWG3_0_3
- PH_T_0_0 = PH1_0_0 + PH2_0_0 + PH3_0_0 + PH4_0_0 + PH5_0_0 + PH6_0_0
- PTC_T_0_3 = PTC1_0_3 + PTC2_0_3 + PTC3_0_3 + PTC4_0_3 + PTC5_0_3 + PTC6_0_3
- PH_T_0_3 = PH1_0_3 + PH2_0_3 + PH3_0_3 + PH4_0_3 + PH5_0_3 + PH6_0_3
- T0_H_EN = T0 / H_EN
- T0_H_ci = T0 / H_ci
- T0_H_IWG = T0 / H_IWG
- T0_C_CI = T0 * C_CI
- T0_r_MxferWG = T0 * r_MxferWG
- T0_r_LMxferWG = T0 * r_LMxferWG
- T0_r_EndoWG = T0 * r_EndoWG
- T0_H_wg = T0 / H_wg
- T0_H_ptc = T0 / H_ptc
- T0_H_CI = T0 / H_CI
- T0_H_PH = T0 / H_PH
- T0_H_en = T0 / H_en
- PH_T_0_2 = PH1_0_2 + PH2_0_2 + PH3_0_2 + PH4_0_2 + PH5_0_2 + PH6_0_2
- T0_H_EWG = T0 / H_EWG
- T0_H_hh = T0 / H_hh
- T0_H_PTC = T0 / H_PTC
- EWG_T_0_3 = EWG4_0_3 + EWG5_0_2 + EWG6_0_2 + EWG1_0_3 + EWG2_0_0 + EWG3_0_0
- PTC_T_0_1 = PTC1_0_1 + PTC2_0_1 + PTC3_0_1 + PTC4_0_1 + PTC5_0_1 + PTC6_0_1
- EWG_T_0_1 = EWG4_0_1 + EWG5_0_0 + EWG6_0_0 + EWG1_0_1 + EWG2_0_2 + EWG3_0_2
- PH_T_0_1 = PH1_0_1 + PH2_0_1 + PH3_0_1 + PH4_0_1 + PH5_0_1 + PH6_0_1

Functions
- translation(k, mRNA) = k * mRNA
- transcription_inducer_repressor_pair(V, M1, M2, h2, k2, h1, k1) = V * M1 * (1 - M2^h2 / (k2^h2 + M2^h2))^h1 / (k1^h1 + M1 * (1 - M2^h2 / (k2^h2 + M2^h2))^h1)
- transcription_inducer_repressor_pair___inducer(V, alpha1, M1, M2, h2, k2, h1, k1, alpha3, M3, h3, k3) = V * (alpha1 * M1 * (1 - M2^h2 / (k2^h2 + M2^h2))^h1 / (k1^h1 + M1 * (1 - M2^h2 / (k2^h2 + M2^h2))^h1) + alpha3 * M3^h3 / (k3^h3 + M3^h3)) / (1 + alpha1 * M1 * (1 - M2^h2 / (k2^h2 + M2^h2))^h1 / (k1^h1 + M1 * (1 - M2^h2 / (k2^h2 + M2^h2))^h1) + alpha3 * M3^h3 / (k3^h3 + M3^h3))
- first_order_w__activator(V, S, M, h, k) = V * S * M^h / (k^h + M^h)
- Uni_molecular_transport(Vol, k1, S) = Vol * k1 * S
- Pseudo_bi_molecular_reaction_with_transport(k1, Vol1, S1, Vol2, S2) = k1 * Vol1 * S1 * Vol2 * S2

Parameters
T0 = 1 1; H_en = 9.63785 1; H_EN = 6.63279 1; H_wg = 49.1988 1; H_IWG = 14.0371 1; H_EWG = 47.2665 1; H_ptc = 92.0732 1; H_PTC = 48.8711 1; H_ci = 7.57263 1; H_CI = 28.4219 1; H_hh = 57.9751 1; H_HH = 21.9749 1
H_PH = 64.9729 1; C_CI = 0.246796 1; kappa_WGen = 0.00240536 1; nu_WGen = 2.4465 1; kappa_CNen = 0.00121403 1; nu_CNen = 5.08594 1; kappa_CNwg = 0.0286831 1; nu_CNwg = 5.40768 1; kappa_CIwg = 0.904105 1; nu_CIwg = 4.58513 1; kappa_WGwg = 0.104436 1; nu_WGwg = 4.81218 1
alpha_CIwg = 8.15048 1; alpha_WGwg = 5.8383 1; kappa_CNptc = 0.255428 1; nu_CNptc = 4.34855 1; kappa_CIptc = 0.109108 1; nu_CIptc = 1.01506 1; kappa_Bci = 0.00490722 1; nu_Bci = 9.63095 1; kappa_ENci = 0.0454899 1; nu_ENci = 2.61964 1; kappa_ENhh = 0.162895 1; nu_ENhh = 7.70321 1
kappa_CNhh = 0.0105685 1; nu_CNhh = 6.0273 1; kappa_PTCCI = 0.00487319 1; nu_PTCCI = 3.52315 1; r_ExoWG = 0.358857 1; r_EndoWG = 0.00252198 1; r_MxferWG = 0.0264395 1; r_LMxferWG = 0.403146 1; r_LMxferPTC = 0.00351773 1; r_LMxferHH = 0.0169928 1; kappa_PTCHH = 0.00132915 1; PTC_0 = 131.94 1
HH_0 = 4.65494 1

This is vonDassow2000 - Segment Polarity Network model on 1x4 grid of cells (BioModels BIOMD0000001065).

Organism: Rhodococcus ruber
Publication: doi:10.1038/35018085
Annotated as: GO:0007367

This is the segment polarity network model described by von Dassow et al. (2000). It represents a toroidal hexagonal array of cells (1x4), where each cell can express various genes (wingless engrailed, hedgehog, cubitus interruptus, and patched) and where their protein products interact within a cell, and across neighboring cells. (part 3 of 3)